Increase, Reactive oxygen species leads to Secondary genotoxicity
Key event relationship 2660, AOP-Wiki
Upstream event: Increase, Reactive oxygen species
Downstream event: Secondary genotoxicity

Part of:
- Interaction with lung resident cell membrane components leads to lung cancer (AOP 451)